Organism: Homo sapiens
Modification: acetylation

Substrates and sites (the sources may list a subunit or partner of the modifying enzyme):
- CTNNB1: Lys49 [HPRD; PMID 11973335]
- DDX21: Lys18 [SIGNOR; PMID 28790157]; Lys137 [SIGNOR; PMID 28790157]; Lys600 [SIGNOR; PMID 28790157]
- FBL: Lys102 [SIGNOR; PMID 30540930]; Lys121 [SIGNOR; PMID 30540930]; Lys205 [SIGNOR; PMID 30540930]; Lys206 [SIGNOR; PMID 30540930]
- H3-3B: Lys28 [SIGNOR; PMID 21131905]
- IFNAR2: Lys399 [SIGNOR; PMID 17923090]
- IRF9: Lys81 [SIGNOR; PMID 17923090]
- KAT5: Lys216 [HPRD; PMID 16001085]; Lys230 [HPRD; PMID 16001085]; Lys268 [HPRD; PMID 16001085]; Lys282 [HPRD; PMID 16001085]; Lys301 [HPRD; PMID 16001085]; Lys315 [HPRD; PMID 16001085]
- KLF1: Lys288 [SIGNOR; PMID 11259590]
- MAFG: Lys53 [HPRD; PMID 11154691]; Lys60 [HPRD; PMID 11154691]; Lys71 [HPRD; PMID 11154691]; Lys76 [HPRD; PMID 11154691]
- MYOD1: Lys99 [HPRD; PMID 10944526]; Lys102 [HPRD; PMID 10944526]; Lys104 [HPRD; PMID 10944526]
- NCOA3: Lys616 [dbPTM]; Lys619 [dbPTM]; Lys620 [dbPTM]
- NFE2L2: Lys596 [dbPTM; PMID 21196497]; Lys599 [dbPTM; PMID 21196497]
- RELA: Lys218 [HPRD; PMID 12456660, 15171256]; Lys221 [HPRD; PMID 12456660, 15171256]; Lys310 [HPRD; PMID 12456660, 15171256, 19608861]
- SMAD2: Lys19 [SIGNOR; PMID 17074756]
- SMAD3: Lys19 [SIGNOR; PMID 17074756]
- STAT2: Lys390 [SIGNOR; PMID 17923090]
- STAT3: Lys685 [HPRD; PMID 15649887]

Enzyme: CREBBP
Protein name: Histone lysine acetyltransferase CREBBP